Pathway: pyridoxine 5'-phosphate biosynthesis
Organism: Campylobacter jejuni subsp. jejuni serotype O:6 (strain 81116 / NCTC 11828)

Class: Cofactor biosynthesis

Sub-pathway: pyridoxine 5'-phosphate from D-erythrose 4-phosphate
Step 3 of 5: Phosphoserine aminotransferase, gene serC (C8J_0303), UniProt A8FKB5, EC 2.6.1.52
  O-phospho-L-serine + 2-oxoglutarate = 3-phosphooxypyruvate + L-glutamate [RHEA:14329]
  4-(phosphooxy)-L-threonine + 2-oxoglutarate = (R)-3-hydroxy-2-oxo-4-phosphooxybutanoate + L-glutamate [RHEA:16573]
  Cofactors: pyridoxal 5'-phosphate
  Location: Cytoplasm
  Function: Catalyzes the reversible conversion of 3-phosphohydroxypyruvate to phosphoserine and of 3-hydroxy-2-oxo-4-phosphonooxybutanoate to phosphohydroxythreonine.
  Evidence for the pathway: by sequence model
Step 4 of 5: 4-hydroxythreonine-4-phosphate dehydrogenase, gene pdxA (C8J_1182), UniProt A8FMU4, EC 1.1.1.262
  4-(phosphooxy)-L-threonine + NAD(+) = 3-amino-2-oxopropyl phosphate + CO2 + NADH [RHEA:32275]
  Cofactors: Zn(2+), Mg(2+), Co(2+)
  Location: Cytoplasm
  Function: Catalyzes the NAD(P)-dependent oxidation of 4-(phosphooxy)-L-threonine (HTP) into 2-amino-3-oxo-4-(phosphooxy)butyric acid which spontaneously decarboxylates to form 3-amino-2-oxopropyl phosphate (AHAP).
  Evidence for the pathway: by sequence model
Step 5 of 5: Pyridoxine 5'-phosphate synthase, gene pdxJ (C8J_1181), UniProt A8FMU3, EC 2.6.99.2
  3-amino-2-oxopropyl phosphate + 1-deoxy-D-xylulose 5-phosphate = pyridoxine 5'-phosphate + phosphate + 2 H2O + H(+) [RHEA:15265]
  Location: Cytoplasm
  Evidence for the pathway: by sequence model
